Curated chemical-gene interactions, Comparative Toxicogenomics Database
Organism: Bovinae

The compound results in decreased activity of protein:
- ACHE (PMID 1609489)

Interactions in context:
- [diacetylmonoxime co-treated with Atropine] inhibits the reaction [the compound results in decreased activity of ACHE protein] (PMID 1609489)
- diacetylmonoxime inhibits the reaction [the compound results in decreased activity of ACHE protein] (PMID 1609489)

Compound: Dichlorvos (MeSH D004006)
